4-(4-(2,3-dihydrobenzo(1,4)dioxin-6-yl)-5-pyridin-2-yl-1H-imidazol-2-yl)benzamide
Mus musculus, Comparative Toxicogenomics Database, MeSH C493177

Interactions in context:
- 4-(4-(2,3-dihydrobenzo(1,4)dioxin-6-yl)-5-pyridin-2-yl-1H-imidazol-2-yl)benzamide inhibits the reaction [WNT3A protein results in increased phosphorylation of LRP6 protein] (PMID 21602191)
